MNXR124082: tyrosine N-monooxygenase

Reaction: a reduced flavin + O2 + L-tyrosine = an oxidized flavin + N-hydroxy-L-tyrosine + H2O
Not balanced or not checked.
Compounds:
- a reduced flavin (MNXM728238; chebi:62787), C12H11N4O2*, charge 0, SMILES [*]N1C2=CC(C)=C(C)C=C2NC2=C1NC(=O)NC2=O
- O2 (MNXM735438; chebi:15379), O2, charge 0, SMILES O=O
- L-tyrosine (MNXM76; chebi:58315), C9H11NO3, charge 0, SMILES [NH3+][C@@H](CC1=CC=C(O)C=C1)C(=O)[O-]
- an oxidized flavin (MNXM729100; chebi:60531), C12H8N4O2*, charge -1, SMILES [*]N1C2=CC(C)=C(C)C=C2N=C2C(=O)[N-]C(=O)N=C21
- N-hydroxy-L-tyrosine (MNXM731390; chebi:58547), C9H10NO4, charge -1, SMILES O=C([O-])[C@H](CC1=CC=C(O)C=C1)NO
- H2O (WATER; mnx:WATER), H2O, charge 0, SMILES [H]O[H]

The same reaction in each source database:
- MetaCyc TYROSINE-N-MONOOXYGENASE-RXN (tyrosine N-monooxygenase; CYP79A1; L-tyrosine,NADPH:oxygen oxidoreductase (N-hydroxylating); tyrosine N-hydroxylase): L-tyrosine + dioxygen + a reduced [NADPH-hemoprotein reductase] => N-hydroxy-L-tyrosine + H2O + an oxidized [NADPH-hemoprotein reductase] + H+
